Automatic matches of the figure's words to Mus musculus gene names (unchecked): oh, tp, Och

Caption: Synthetic scheme showing the various steps required to prepare TPH
Paper: Tumor- and mitochondria-targeted nanoparticles eradicate drug resistant lung cancer through mitochondrial pathway of apoptosis. He Wang, et al. J Nanobiotechnology. 2020;18:8. PMC6950814, S2
Pathway figure: Synthetic scheme showing the various steps required to prepare TPH
